# kisspeptin-14
Type: peptide

Targets:
kisspeptin receptor [Kiss1r] (agonist, full agonist; pKi 8.7; rat; PMID 11457843)
kisspeptin receptor [KISS1R] (agonist, full agonist; pKi 8.8; human; PMID 11457843)